Pathway figure: Innate immune system is the first line of defense against infection and injury and plays critical roles in the maintenance of brain homeostasis
Paper: The Beneficial Roles of SIRT1 in Neuroinflammation-Related Diseases. Fangzhou Jiao, et al. Oxid Med Cell Longev. 2020;2020:6782872. PMC7519200, F3
Automatic matches of the figure's words to Homo sapiens gene names (unchecked): NLRP3, SIRT1, IL16

Caption: The innate immune system is the first line of defense against infection and injury and plays critical roles in the maintenance of brain homeostasis. It has been shown that astrocytes, microglia, macrophages, NK cells, mast cells, and oligodendrocytes serve as the innate immune cells of the brain []. Among these cells, microglia are mainly innate immune cells that are derived from the embryonic yolk sac []. Under physiological conditions, microglia constantly survey their microenvironments and present in the resting state with small cellular bodies and slender branching []. Under pathological conditions, microglia are activated and converted into amoeboid reactive cells, with the production of proinflammatory factors []. Overactivation of microglia has been implicated to the development of neuroinflammation []. In addition to microglia, astrocytes also are key innate immune cells involved in the regulation of neuroinflammation []. Astrocytes became reactive astrocytes with significant changes in morphology, function, and gene expression in response to CNS injuries and diseases []. A previous study suggests that the increase of inflammatory factor (TNF-α, IL-1β, and iNOS) gene expression is observed in both primary microglia and astrocytes after treatment with LPS []. Growing evidence supports a role for SIRT1 in the regulation of inflammatory responses in CNS. For example, the SIRT1 activator decreases the secretion of TNF-α and IL-6 in microglial BV2 cells by LPS stimulation, while the SIRT1 inhibitor increases the inflammatory factors release []. Another study found that SIRT1 inhibition upregulates the gene expression levels of TNF-α and IL-1β and ROS production in astrocytes after stimulation with LPS []. However, the molecular mechanisms involving SIRT1 and neuroinflammation are still unclear. Emerging potential regulatory mechanisms of SIRT1 in the process of neuroinflammation may involve the NF-κB pathway, Toll-like receptor pathway, NLRP3 inflammasome pathway, and MAPK signal pathway (). These signal pathways will be discussed in the following paragraphs.
